MNXR99434: fatty acid synthase - methyl-behenic acid

Reaction: (S)-methylmalonyl-CoA + eicosanoate + 2 NADPH = CO2 + 2 NADP(+) + CoA + Methyl behenic acid + H2O
Not balanced or not checked.

The same reaction in each source database:
- BiGG FASm220: CO2 CO2 + Coenzyme A + H2O H2O + 2 Nicotinamide adenine dinucleotide phosphate + Methyl behenic acid = 3 H+ + (S)-Methylmalonyl-CoA + 2 Nicotinamide adenine dinucleotide phosphate - reduced + Arachidic acid
- ModelSEED rxn10705 (fatty acid synthase - methyl-behenic acid; FASm220): 2 NADPH + 3 H+ + D-methylmalonyl-CoA + Arachidic acid = H2O + 2 NADP + CoA + CO2 + methyl behenic acid
